Copz1: innate immunity interactions
Curated in InnateDB. Organism: Mus musculus.

Eed interacts with Copz1 (physical association). coimmunoprecipitation, stem cell, embryo, PMID 24457600; affinity chromatography technology, PMID 24457600
Tal1 interacts with Copz1 (physical association; Copz1 dna). chromatin immunoprecipitation assay, hematopoietic progenitor cell, hematopoietic cell line, PMID 19346495